Organism: Halothermothrix orenii (strain H 168 / OCM 544 / DSM 9562)

Sub-pathway: acetyl-CoA from acetate
Step 1 of 2: Acetate kinase, gene ackA (Hore_10210), UniProt B8CWV8, EC 2.7.2.1
  acetate + ATP = acetyl phosphate + ADP [RHEA:11352]
  Cofactors: Mg(2+), Mn(2+)
  Location: Cytoplasm
  Evidence for the pathway: by sequence model

Pathway: acetyl-CoA biosynthesis (metabolic intermediate biosynthesis) in Halothermothrix orenii (strain H 168 / OCM 544 / DSM 9562).
